EC 2.1.1.112: glucuronoxylan 4-O-methyltransferase

Reaction catalysed:
- glucuronoxylan D-glucuronate + n S-adenosyl-L-methionine = glucuronoxylan 4-O-methyl-D-glucuronate + n S-adenosyl-L-homocysteine + n H(+)
Class: Transferases (EC 2.-.-.-) > Transferring one-carbon groups (EC 2.1.-.-) > Methyltransferases (EC 2.1.1.-)
Rhea reactions: glucuronoxylan D-glucuronate + n S-adenosyl-L-methionine = glucuronoxylan 4-O-methyl-D-glucuronate + n S-adenosyl-L-homocysteine + n H(+) (RHEA:20413)

Swiss-Prot proteins (3 in 1 organisms):
- Arabidopsis thaliana (Mouse-ear cress): GXM1 (Q6NMK1), GXM2 (Q9T0F7), GXM3 (Q9LQ32)
